Dlc1 (MGI:MGI:1354949)
Organism: Mus musculus
Type: Gene Ontology causal activity model

Annotated activities:
- Dlc1 acts causally upstream of or within neural tube closure [PMID 15710412]
- Dlc1 acts causally upstream of or within heart morphogenesis [PMID 15710412]
- Dlc1 acts causally upstream of or within focal adhesion assembly [PMID 15710412]
- Dlc1 acts causally upstream of or within forebrain development (results in development of future forebrain) [PMID 15710412]
- Dlc1 acts causally upstream of or within hindbrain morphogenesis [PMID 15710412]
- Dlc1 acts causally upstream of or within actin cytoskeleton organization (occurs in fibroblast) [PMID 15710412]